# Dimethylthiambutene (INN)
KEGG drug D12665

## Properties
Formula: C14H17NS2
Exact mass: 263.0802
Mol weight: 263.43

## Efficacy
Analgesic, Anesthetic (veterinary), Opioid receptor agonist

## Interactions
DDI search

## Class
Analgesic
DG01984  Opioid analgesics

## Classification
Drug groups > Analgesic > DG01984  Opioid analgesics
Narcotics and psychotropics in Japan [br08308.html] > Narcotics by Control Act Article 2 Table 1 (76 substances)

## Comment
Thiambutene derivative

## Cross-references
CAS: 524-84-5
PubChem: 497621078
